PADI1
Organism: Homo sapiens
Identifier: Q9ULC6
Protein name: Protein-arginine deiminase type-1

Regulation collected from pathway and interaction resources:
AR (Androgen receptor) regulates transcription of PADI1 [HTRIdb; PMID 20610535]
ESR2 (Estrogen receptor beta) regulates transcription of PADI1 [PAZAR; PMID 21235772]
MZF1 (Myeloid zinc finger 1) induces transcription of PADI1 [ExTRI, HTRI, HTRIdb, NTNU.Curated, TRRUST, DoRothEA confidence D; PMID 17851584]
NFKB1 complex induces transcription of PADI1 [ExTRI, HTRI; PMID 20596086]
NFKB1 (Nuclear factor NF-kappa-B p105 subunit) induces transcription of PADI1 [HTRI, HTRIdb, DoRothEA confidence D; PMID 20596086]
NFKB1+NFKB2 complex induces transcription of PADI1 [ExTRI, HTRI; PMID 20596086]
NFKB1+REL complex induces transcription of PADI1 [ExTRI, HTRI; PMID 20596086]
NFKB1+RELA complex induces transcription of PADI1 [ExTRI, HTRI; PMID 20596086]
NFKB1+RELB complex induces transcription of PADI1 [ExTRI, HTRI; PMID 20596086]
NFKB2 complex induces transcription of PADI1 [ExTRI, HTRI; PMID 20596086]
NFKB2+REL complex induces transcription of PADI1 [ExTRI, HTRI; PMID 20596086]
NFKB2+RELA complex induces transcription of PADI1 [ExTRI, HTRI; PMID 20596086]
NFKB2+RELB complex induces transcription of PADI1 [ExTRI, HTRI; PMID 20596086]
REL complex induces transcription of PADI1 [ExTRI, HTRI; PMID 20596086]
RELA complex induces transcription of PADI1 [ExTRI, HTRI; PMID 20596086]
RELA (Transcription factor p65) induces transcription of PADI1 [HTRI, HTRIdb, DoRothEA confidence D; PMID 20596086]
RELA+RELB complex induces transcription of PADI1 [ExTRI, HTRI; PMID 20596086]
RELB complex induces transcription of PADI1 [ExTRI, HTRI; PMID 20596086]
REL+RELA complex induces transcription of PADI1 [ExTRI, HTRI; PMID 20596086]
REL+RELB complex induces transcription of PADI1 [ExTRI, HTRI; PMID 20596086]
SMARCA4 (SWI/SNF-related matrix-associated actin-dependent regulator of chromatin subfamily A member 4) regulates transcription of PADI1 [PAZAR; PMID 19505939]
SP1 (Transcription factor Sp1) induces transcription of PADI1 [DoRothEA-A, ExTRI, GEREDB, HTRI, HTRIdb, NTNU.Curated, TRRUST, DoRothEA confidence A; PMID 17851584]
SP3 (Transcription factor Sp3) induces transcription of PADI1 [DoRothEA-A, ExTRI, GEREDB, HTRI, HTRIdb, NTNU.Curated, TRRUST, DoRothEA confidence A; PMID 17851584]

Intercellular roles and location: intracellular, receptor